Kinetic measurements of one enzymatic reaction
Homo sapiens: ceramidase (EC 3.5.1.23), ACER2 (Q5QJU3). Source: Substrate specificity, membrane topology, and activity regulation of human alkaline ceramidase 2 (ACER2) (PMID 20089856).
  - forward direction; activated by Ca2+; rate law Michaelis-Menten; recombinant; pH 9, 37 °C; Vmax/Km(Gondoylsphingosine) 8.833e-06 ± 1.333e-06 l g^-1 s^-1, concentration(Ca2+) 0.001 M, Vmax 6.36e-10 ± 7.9e-11 mol s^-1 g^-1, Km(Gondoylsphingosine) 7.211e-05 ± 8.52e-06 M, concentration(Gondoylsphingosine) 2.5e-05 to 0.0005 M

Reaction: H2O + Gondoylsphingosine <-> Sphingosine + Gondoic acid (SABIO-RK)